Neuropeptide
Organism: Homo sapiens
Source: UniProt keyword, keyword

Members (24):
CARTPT, GAL, GALP, HCRT, NMS, NMU, NPB, NPFF, NPS, NPVF, NPW, NPY, PCSK1N, PDYN, PENK, PMCH, PNOC, PROK2, PTH2, QRFP, SCG5, TAC1, TAC3, TENM1